Pathway figure: Proposed scheme of the possible mechanisms associated with the effects of asiaticoside (AS) on attenuation of cell growth inhibition and apoptosis induced by AB1-42 in human brain microvascular endothelial cells (hBMECs)
Paper: Asiaticoside Attenuates Cell Growth Inhibition and Apoptosis Induced by Aβ1-42 via Inhibiting the TLR4/NF-κB Signaling Pathway in Human Brain Microvascular Endothelial Cells. Daqiang Song, et al. Front Pharmacol. 2018;9:28. PMC5797575, FIGURE 8
Automatic matches of the figure's words to Homo sapiens gene names (unchecked): TRAF6, TLR4, MYD88

Caption: Proposed scheme of the possible mechanisms associated with the effects of asiaticoside (AS) on attenuation of cell growth inhibition and apoptosis induced by Aβ1-42 in human brain microvascular endothelial cells (hBMECs).
